MNXR116389: RXN-10465.c

Reaction: propane-1,3-diamine + N-(3-acetamidopropyl)-4-aminobutanal + H2O2 = N(1)-acetylspermine + O2 + H2O
Mass and charge balanced.
Compounds:
- propane-1,3-diamine (MNXM350; chebi:57484), C3H12N2, charge 2, SMILES [NH3+]CCC[NH3+]
- N-(3-acetamidopropyl)-4-aminobutanal (MNXM6340; chebi:58858), C9H19N2O2, charge 1, SMILES CC(=O)NCCC[NH2+]CCCC=O
- H2O2 (MNXM732620; chebi:16240), H2O2, charge 0, SMILES [H]OO[H]
- N(1)-acetylspermine (MNXM600; chebi:58101), C12H31N4O, charge 3, SMILES CC(=O)NCCC[NH2+]CCCC[NH2+]CCC[NH3+]
- O2 (MNXM735438; chebi:15379), O2, charge 0, SMILES O=O
- H2O (WATER; mnx:WATER), H2O, charge 0, SMILES [H]O[H]
EC numbers: 1.5.3.14 (polyamine oxidase (propane-1,3-diamine-forming))

The same reaction in each source database:
- MetaCyc RXN-10465: N1-acetylspermine + dioxygen + H2O => N-(3-acetamidopropyl)-4-aminobutanal + propane-1,3-diamine + hydrogen peroxide
- Rhea 25996: N(1)-acetylspermine + O2 + H2O = N-(3-acetamidopropyl)-4-aminobutanal + propane-1,3-diamine + H2O2
- ModelSEED rxn20938 (RXN-10465.c): H2O + O2 + N1-Acetylspermine = H2O2 + 1,3-Propanediamine + 10-oxo-5,9-diazaundecanal
- ModelSEED rxn20939 (RXN-10465.e): H2O + O2 + N1-Acetylspermine = H2O2 + 1,3-Propanediamine + 10-oxo-5,9-diazaundecanal
